Neuraminidase (gene NA, UniProt Q67212, HMDBP14379)

Organism: Influenza A virus (A/Leningrad/134/1957(H2N2))
EC: 3.2.1.18
Specific function: Catalyzes the removal of terminal sialic acid residues from viral and cellular glycoconjugates. Cleaves off the terminal sialic acids on the glycosylated HA during virus budding to facilitate virus release. Additionally helps virus spread through the circulation by further removing sialic acids from the cell surface. These cleavages prevent self-aggregation and ensure the efficient spread of the progeny virus from cell to cell. Otherwise, infection would be limited to one round of replication. Described as a receptor-destroying enzyme because it cleaves a terminal sialic acid from the cellular receptors. May facilitate viral invasion of the upper airways by cleaving the sialic acid moieties on the mucin of the airway epithelial cells. Likely to plays a role in the budding process through its association with lipid rafts during intracellular transport. May additionally display a raft-association independent effect on budding. Plays a role in the determination of host range restriction on replication and virulence. Sialidase activity in late endosome/lysosome traffic seems to enhance virus replication.
Domains: Neur (PF00064)

Gene Ontology
Biological process: carbohydrate metabolic process; viral budding from plasma membrane
Cellular component: integral to membrane; host cell plasma membrane; virion membrane
Molecular function: metal ion binding; exo-alpha-(2->3)-sialidase activity; exo-alpha-(2->6)-sialidase activity; exo-alpha-(2->8)-sialidase activity

References
PMID 16192481, PMID 15567494, PMID 15744059, PMID 7483295